F-box DNA helicase 1
KEGG ortholog K10300
Symbol: FBH1, FBXO18
EC: 5.6.2.4

## Functional classification
KEGG Orthology (KO) > Brite Hierarchies > Protein families: genetic information processing > Ubiquitin system
Enzymes > 5. Isomerases > 5.6  Isomerases altering macromolecular conformation > 5.6.2  Enzymes altering nucleic acid conformation > 5.6.2.4  DNA 3'-5' helicase
Ubiquitin system > Ubiquitin ligases (E3) > Multi subunit type E3 > SCF complex > Target recognizing subunit (F-box)

## Genes in model organisms
Homo sapiens (human): FBH1
Mus musculus (house mouse): Fbh1
Rattus norvegicus (rat): Fbh1
Danio rerio (zebrafish): fbh1
Schizosaccharomyces pombe (fission yeast): fbh1

## Cross-references
GO: 0043138

## References
Osman F et al. The F-Box DNA helicase Fbh1 prevents Rhp51-dependent recombination without mediator proteins. Mol Cell Biol 25:8084-96 (2005) doi:10.1128/MCB.25.18.8084-8096.2005
Laulier C et al. Mammalian Fbh1 is important to restore normal mitotic progression following decatenation stress. DNA Repair (Amst) 9:708-17 (2010) doi:10.1016/j.dnarep.2010.03.011
Kim J et al. The novel human DNA helicase hFBH1 is an F-box protein. J Biol Chem 277:24530-7 (2002) doi:10.1074/jbc.M201612200
